Curated chemical-gene interactions, Comparative Toxicogenomics Database
Organism: Acipenser brevirostrum

The compound results in increased expression of mRNA:
- CYP1A (PMID 21543048)

Compound: Tetrachlorodibenzodioxin (MeSH D013749)
